Transcription factor: ZNF230 (zinc finger protein 230)
Organism: Homo sapiens
Source: CollecTRI
Content: signed transcription factor to target gene interactions collected from curated and text-mined resources

Targets with no sign in the literature, counted as activated by default (1):
- ZNF230 (zinc finger protein 230): ExTRI; PMID 18584306
